MNXR137198: Elongation of fatty acids protein 2

Reaction: 3-keto-C24-CoA (MNXM10046) + CO2 (MNXM13) + CoA (MNXM727276) = C22-CoA (MNXM10850) + malonyl-CoA (MNXM1106093)
Not balanced or not checked.
Compounds:
- 3-keto-C24-CoA (MNXM10046; seedM:cpd16786)
- CO2 (MNXM13; chebi:16526), CO2, charge 0, SMILES O=C=O
- CoA (MNXM727276; chebi:57287), C21H32N7O16P3S, charge -4, SMILES CC(C)(COP(=O)([O-])OP(=O)([O-])OC[C@H]1O[C@@H](N2C=NC3=C2N=CN=C3N)[C@H](O)[C@@H]1OP(=O)([O-])[O-])[C@@H](O)C(=O)NCCC(=O)NCCS
- C22-CoA (MNXM10850; seedM:cpd16796)
- malonyl-CoA (MNXM1106093; chebi:57384), C24H33N7O19P3S, charge -5, SMILES CC(C)(COP(=O)([O-])OP(=O)([O-])OC[C@H]1O[C@@H](N2C=NC3=C2N=CN=C3N)[C@H](O)[C@@H]1OP(=O)([O-])[O-])[C@@H](O)C(=O)NCCC(=O)NCCSC(=O)CC(=O)[O-]

The same reaction in each source database:
- ModelSEED rxn12905 (Elongation of fatty acids protein 2; ELO2_6): H+ + Malonyl-CoA + C22-CoA = CoA + CO2 + 3-keto-C24-CoA
